Category: Cilium
Organism: Homo sapiens
Source: UniProt keyword, keyword

Members (379):
ABHD2, ADAM15, ADCY5, ADCY6, ADGB, AHI1, AK7, AK9, AKAP3, AKAP4, ALMS1, ANKMY2, ANKS6, ANXA1, ARL13B, ARL2BP, ATP2B4, AURKA, B9D2, BBIP1, BBOF1, BBS1, BBS12, BBS2, BBS4, BBS5, BBS7, BBS9, BRWD1, C11orf42, C2CD6, CABCOCO1, CABS1, CABYR, CALM1, CATSPER1, CATSPER2, CATSPER3, CATSPER4, CATSPERB, CATSPERD, CATSPERE, CATSPERG, CATSPERZ, CBY1, CBY3, CC2D2A, CCDC146, CCDC181, CCDC34
CCDC38, CCDC39, CCDC40, CCDC42, CCDC65, CCDC66, CCP110, CCSAP, CCT8, CDK20, CEP19, CEP250, CEP290, CEP295NL, CEP41, CEP78, CFAP100, CFAP107, CFAP119, CFAP126, CFAP141, CFAP144, CFAP157, CFAP161, CFAP20, CFAP206, CFAP210, CFAP221, CFAP251, CFAP276, CFAP298, CFAP36, CFAP43, CFAP44, CFAP45, CFAP46, CFAP47, CFAP52, CFAP53, CFAP54, CFAP58, CFAP61, CFAP65, CFAP68, CFAP69, CFAP70, CFAP73, CFAP74, CFAP77, CFAP90
CFAP95, CFAP99, CIB2, CIBAR1, CIMAP1A, CIMAP1B, CIMIP2A, CIMIP2B, CIMIP2C, CIMIP3, CIMIP4, CLUAP1, CLXN, CPLANE2, CROCC, CT55, CUL3, CYS1, DAW1, DCDC2C, DLD, DNAAF1, DNAAF11, DNAAF19, DNAH1, DNAH10, DNAH11, DNAH12, DNAH14, DNAH17, DNAH2, DNAH3, DNAH5, DNAH6, DNAH7, DNAH8, DNAH9, DNAI1, DNAI2, DNAI4, DNAJB13, DNAL4, DNALI1, DNHD1, DRC1, DRC12, DRC3, DRC7, DUSP21, DUSP3
DYDC1, DYNC2H1, DYNC2I1, DYNC2LI1, DYNLT4, DZIP1, DZIP1L, EFCAB2, EFCAB6, EFCAB9, EFHB, EFHC1, EFHC2, EHD1, EHD3, ELMOD3, ENKUR, EVC, EVC2, FAM149B1, FAM161A, FBXL13, FHAD1, FLACC1, FSCB, GARIN2, GAS8, GLI2, GLI3, GPR161, GRXCR1, HVCN1, HYDIN, IFT122, IFT140, IFT172, IFT20, IFT22, IFT25, IFT27, IFT46, IFT52, IFT56, IFT57, IFT70A, IFT70B, IFT74, IFT80, IFT81, IFT88
INPP5E, INVS, IQCA1, IQCD, IQCG, IQUB, IRGC, KCNU1, KIF19, KIF27, KIF3A, KIF7, KIF9, LCA5, LINC02914, LRRC23, LRRC46, LYZL4, LYZL6, MACIR, MAK, MKS1, MNS1, MORN5, MROH2B, MT-RNR2, MYOC, NEK5, NEK8, NME5, NME7, NPHP1, NPHP3, NPHP4, NUBP1, NUBP2, OCRL, ODAD1, ODAD2, ODF1, ODF2, OFD1, PACRG, PCARE, PDC, PDE4C, PDZD7, PIERCE1, PIERCE2, PKD1
PKD1L1, PKD2, PKD2L1, PKHD1, PMFBP1, PPEF2, PRKACA, PROM1, PROM2, PTCHD3, PTPN23, QRICH2, RAB8A, RABL2B, RIBC1, RIBC2, RILPL1, RILPL2, ROPN1, ROPN1B, ROPN1L, RP1, RP1L1, RP2, RPGR, RPGRIP1, RPGRIP1L, RSPH1, RSPH10B, RSPH10B2, RSPH14, RSPH3, RSPH4A, RSPH6A, RSPH9, RTTN, SAXO1, SAXO4, SCNN1A, SEPTIN10, SEPTIN12, SEPTIN2, SEPTIN4, SEPTIN6, SEPTIN7, SLC22A14, SLC25A31, SLC9B1, SLC9B2, SLC9C1
SNAP29, SNTN, SORD, SPACA9, SPAG16, SPAG17, SPAG4, SPAG6, SPAG8, SPATA19, SPATA3, SPATA6, SPEF1, SPEF2, SPMIP10, SPMIP11, SPMIP4, SPMIP5, SPMIP6, SPMIP8, SPMIP9, SSNA1, SSX1, STARD10, STRC, TAPT1, TAS2R4, TAS2R43, TAS2R46, TBC1D32, TCP11, TCTE1, TEKT1, TEKT2, TEKT3, TEKT4, TEKT5, TEKTIP1, TEKTL1, TEX55, TMEM138, TMEM17, TMEM231, TMEM237, TMEM249, TMEM262, TMEM67, TPGS1, TPPP2, TRAF3IP1
TRPV4, TSSK1B, TSSK3, TSSK4, TSSK6, TTBK2, TTC21B, TTC29, TTC8, TTLL1, TTLL11, TTLL3, TTLL4, TTLL5, TTLL6, TTLL7, TTLL8, TTLL9, TUBA1A, TUBB4B, TULP3, UBXN10, UMOD, UNC119B, USP26, WDPCP, WDR19, WDR35, ZMYND12